The Synaptic Vesicle-Associated Ca2+ Channel, Flower (Flower) Family (TC 1.A.55)

Transporter Classification Database family. Class 1: Channels/Pores; subclass 1.A: α-Type Channels.

Synaptic vesicle (SV) exo- and endocytosis are tightly coupled to sustain neurotransmission in presynaptic terminals, and both are regulated by Ca2+. Ca2+ influx triggered by voltage-gated Ca2+ channels is necessary for SV fusion. However, extracellular Ca2+ has also been shown to be required for endocytosis. The intracellular Ca2+ levels (<1 μM) that trigger endocytosis are typically much lower than those (>10 μM) needed to induce exocytosis, and endocytosis is inhibited when the Ca2+ level exceeds 1 μM. Yao et al., (2009) identified and characterized a 4 TMS transmembrane protein named 'Flower', associated with SVs that, upon SV fusion, localizes at periactive zones. Loss of Flower results in impaired intracellular resting Ca2+ levels and impaired endocytosis. Flower multimerizes and is able to form a channel to control Ca2+ influx. Yao et al. (2009) proposed that Flower functions as a Ca2+ channel to regulate synaptic endocytosis and hence couples exo- with endocytosis. Homologues may be present in various intrarcellular membranes. The Flower family is also called the Cg6252-P Family.